Anaphase-Promoting Complex, CDC20 variant
Organism: Saccharomyces cerevisiae S288C
Complex Portal accession: CPX-760
Also called: Anaphase-Promoting Complex; Anaphase Promoting Complex/Cyclosome; APC/C; APC; Cyclosome; APC-Cdc20

APC, a key regulator of cell cycle progression, is a conserved cullin-RING E3 ubiqutin ligase which facilitates multiubiqutination of cell cycle proteins, including cyclins, so marking them for proteasomal destruction. Generally believed that APC acts as a scaffold that brings E2 enzymes and substrates into close proximity. APC activity is required for metaphase-anaphase transition, mitotic exit, G1 phase and DNA replication. Targets securin for destruction, which is necessary for chromosome segregation. APC seems to have similar function in meiosis. Co-activators, CDC20 and CDH1, associate with APC core complex (CPX-756) at specific stages of cell cycle, and are thought to be involved in substrate specificity. APC-Cdc20 is active in presence of high cyclin-cdk activity in M phase but after metaphase when cyclin-cdk activity decreases, CDH1 is dephosphorylated, CDC20 is degraded and APC-Cdh1 (CPX-761) activated. Ama1 (CPX-762) is meiotic co-activator required for sporulation and contributes to securin degradation and cyclin Clb5 in anaphase of meiosis. All APC co-activators, characterized by the presence of sequence elements, C-box and the IR-tail, that mediate their binding to APC, contain a C-terminal WD40 domain, predicted to fold into a propeller-like structure, believed to recognize APC substrates by interacting with specific recognition elements in substrates, D-boxes and KEN-boxes. Genetic inactivation of APC is lethal.

Properties: MW = 1.7 MDa. APC is an asymmetric triangular complex (200 by 230 A in size), composed of an outer wall that encloses an internal cavity. The largest APC subunit, APC1, bridges two distinct subcomplexes, the “catalytic core” subcomplex including APC2 and APC11, the Cullin and RING-finger subunits that characterize the APC as a member of the multisubunit cullin-RING family of ubiquitin ligases, and the three TPR subunits CDC27, CDC16, and CDC23, and requires APC4 and APC5 to interact with Apc1. May also exist as a dimer in vivo. Purified APC forms dimers in vitro, which have enhanced processivity.

Gene Ontology: regulation of mitotic cell cycle (GO:0007346); anaphase-promoting complex (GO:0005680); protein ubiquitination (GO:0016567); anaphase-promoting complex-dependent catabolic process (GO:0031145); ubiquitin protein ligase activity (GO:0061630)

Components:
- CDC16 (Anaphase-promoting complex subunit CDC16, UniProt P09798)
- CDC26 (Anaphase-promoting complex subunit CDC26, UniProt P14724)
- CDC23 (Anaphase-promoting complex subunit CDC23, UniProt P16522)
- CDC20 (APC/C activator protein CDC20, UniProt P26309)
- CDC27 (Anaphase-promoting complex subunit CDC27, UniProt P38042)
- MND2 (Anaphase-promoting complex subunit MND2, UniProt P40577)
- DOC1 (Anaphase-promoting complex subunit DOC1, UniProt P53068)
- APC1 (Anaphase-promoting complex subunit 1, UniProt P53886)
- APC4 (Anaphase-promoting complex subunit 4, UniProt Q04601)
- APC5 (Anaphase-promoting complex subunit 5, UniProt Q08683)
- APC9 (Anaphase-promoting complex subunit 9, UniProt Q12107)
- APC11 (Anaphase-promoting complex subunit 11, UniProt Q12157)
- SWM1 (Anaphase-promoting complex subunit SWM1, UniProt Q12379)
- APC2 (Anaphase-promoting complex subunit 2, UniProt Q12440)

EC: 6.3.2.19
Evidence: biological system reconstruction evidence based on inference from background scientific knowledge used in manual assertion (ECO:0005547)
References: PMID 15797379, PMID 9695848, PMID 15678131, PMID 16896351, PMID 16364911